# TIP39-(7-39) (human/bovine)
Type: peptide

Targets:
- PTH1 receptor [PTH1R] (antagonist, selective; pIC50 8.2; human; PMID 11046116)
- PTH2 receptor [PTH2R] (antagonist; pIC50 7.0-7.2; human; PMID 11046116, 11602681)
- PTH2 receptor [Pth2r] (antagonist; pIC50 6.1; rat; PMID 11602681)